Longevity pathway
Xenohormesis: health benefits from an eon of plant stress response evolution. Philip L. Hooper, et al. Cell Stress Chaperones. 2010 Nov;15(6):761-770. PMC3024065, F1

Longevity pathway demonstrating how caloric restriction, exercise, and stress-derived plant products activate the mammalian stress response

Text mining of the figure suggests these Homo sapiens genes: NR5A1, PRKAA2, PRKAB2, PRKAG3, MFAP1, PRKAG1, PRKAA1, PRKAG2, SIRT1, PRKAB1
